# C40H1.7, Protein C40H1.7 (Caenorhabditis elegans)

Lipid-related gene in the LIPID MAPS Proteome Database (LMP008188). Gene ID 176311. UniProt Q9BIA1.

Synonyms: CELE_C40H1.7
GO function: hydrolase activity (IEA)
GO process: lipid metabolic process (IEA)
Domains: Alpha/Beta hydrolase fold; Fungal lipase-like domain